# DMAP1
Type: protein
Organism: Homo sapiens
Identifier: Q9NPF5
Protein name: DNA methyltransferase 1-associated protein 1

Curated causal relations that act on it:
1. MDGA2 (MAM domain-containing glycosylphosphatidylinositol anchor protein 2) stabilizes DMAP1 by binding.
  Evidence (PMID 26206665; Homo sapiens): The anti-tumorigenic effect of MDGA2 was mediated through direct stabilising of DNA methyltransferase 1 associated protein 1 (DMAP1), which played a tumour suppressive role in gastric cancer. MDGA2 expression and MG132 treatment increased the level of DMAP1, suggesting that the MDGA2–DMAP1 interaction stabilises DMAP1 by inhibiting its ubiquitin-mediated degradation.
2. SRC (Proto-oncogene tyrosine-protein kinase Src) down-regulates the activity of DMAP1 by phosphorylation at Tyr246 (EQVAEEEyLLQELRK).
  Evidence (PMID 30553276; Homo sapiens): C-Src phosphorylates DMAP1 at Tyr246 and disrupts Bub3/DMAP1 complex formation.